MNXR105698: Y+LAT2 Utilized transport

Reaction: L-proline (MNXM114) [side 1] + Na(+) (MNXM27) [side 2] + L-phenylalanine (MNXM741664) [side 2] = L-proline (MNXM114) [side 2] + Na(+) (MNXM27) [side 1] + L-phenylalanine (MNXM741664) [side 1]
Mass and charge balanced. Transport between compartments.
Compounds:
- L-proline (MNXM114; chebi:60039), C5H9NO2, charge 0, SMILES O=C([O-])[C@@H]1CCC[NH2+]1
- Na(+) (MNXM27; chebi:29101), Na, charge 1, SMILES [Na+]
- L-phenylalanine (MNXM741664; chebi:58095), C9H11NO2, charge 0, SMILES [NH3+][C@@H](CC1=CC=CC=C1)C(=O)[O-]

The same reaction in each source database:
- BiGG r1771 (Y+LAT2 Utilized transport): Sodium [cytosol] + L-Phenylalanine [cytosol] + L-Proline [extracellular] = L-Proline [cytosol] + Sodium [extracellular] + L-Phenylalanine [extracellular]
- VMH r1771: Sodium [extracellular] + L-phenylalanine [extracellular] + L-proline [cytosol] => Sodium [cytosol] + L-phenylalanine [cytosol] + L-proline [extracellular]
